Candidate Homo sapiens genes, from OCR of the figure and alias matching: MVK, MVD, KLHL27, BAS

Caption: Synthetic pathway of saikosaponin and brassinolide
Paper: Suitable concentrations of brassinolide application enhances growth performance and saikosaponin biosynthesis by transcriptional activation of triterpenoid pathway genes in Bupleurum chinense DC. Shengwei Zhou, et al. Front Plant Sci. 2025;16(NA). PMC11994733, F1
Pathway figure: Suitable concentrations of brassinolide application enhances growth performance and saikosaponin biosynthesis by transcriptional activation of triterpenoid pathway genes in Bupleurum chinense DC
